L-methionine biosynthesis via de novo pathway in Mycobacterium bovis (strain ATCC BAA-935 / AF2122/97)

Class: Amino-acid biosynthesis

Sub-pathway: L-homocysteine from L-cystathionine
Step 1 of 1: Putative cystathionine beta-lyase, gene BQ2027_MB2316, UniProt P63503, EC 4.4.1.13
  L,L-cystathionine + H2O = L-homocysteine + pyruvate + NH4(+) [RHEA:13965]
  an S-substituted L-cysteine + H2O = a thiol + pyruvate + NH4(+) [RHEA:18121]
  Cofactors: pyridoxal 5'-phosphate

Sub-pathway: L-homoserine from L-aspartate
Step 1 of 3: Aspartokinase, gene ask (BQ2027_MB3736C), UniProt P0A4Z9, EC 2.7.2.4
  L-aspartate + ATP = 4-phospho-L-aspartate + ADP [RHEA:23776]
  Regulation: Feedback inhibition by lysine and threonine.
  Function: Catalyzes the phosphorylation of the beta-carboxyl group of aspartic acid with ATP to yield 4-phospho-L-aspartate, which is involved in the branched biosynthetic pathway leading to the biosynthesis of amino acids lysine, threonine, isoleucine and methionine.
Step 2 of 3: Aspartate-semialdehyde dehydrogenase, gene asd (BQ2027_MB3735C), UniProt P0A543, EC 1.2.1.11
  L-aspartate 4-semialdehyde + phosphate + NADP(+) = 4-phospho-L-aspartate + NADPH + H(+) [RHEA:24284]
  Evidence for the pathway: by sequence model
Step 3 of 3: Homoserine dehydrogenase, gene hom (BQ2027_MB1326), UniProt P63630, EC 1.1.1.3
  L-aspartate 4-semialdehyde + NADPH + H(+) => L-homoserine + NADP(+) [RHEA:15761]
  L-aspartate 4-semialdehyde + NADH + H(+) => L-homoserine + NAD(+) [RHEA:15757]
  Cofactors: a metal cation
  Evidence for the pathway: by similarity

Sub-pathway: L-methionine from L-homocysteine (MetE route)
Step 1 of 1: 5-methyltetrahydropteroyltriglutamate--homocysteine methyltransferase, gene metE (BQ2027_MB1164C), UniProt P65341, EC 2.1.1.14
  5-methyltetrahydropteroyltri-L-glutamate + L-homocysteine = tetrahydropteroyltri-L-glutamate + L-methionine [RHEA:21196]
  Cofactors: Zn(2+)
  Function: Catalyzes the transfer of a methyl group from 5-methyltetrahydrofolate to homocysteine resulting in methionine formation.
  Evidence for the pathway: by sequence model

Sub-pathway: O-acetyl-L-homoserine from L-homoserine
Step 1 of 1: Homoserine O-acetyltransferase, gene metXA (BQ2027_MB3373), UniProt P0A5J9, EC 2.3.1.31
  L-homoserine + acetyl-CoA = O-acetyl-L-homoserine + CoA [RHEA:13701]
  Location: Cytoplasm
  Function: Transfers an acetyl group from acetyl-CoA to L-homoserine, forming acetyl-L-homoserine.
  Evidence for the pathway: by sequence model
